Organism: Pyrococcus abyssi GE5
Source: RegPrecise 3
Regulator type: Transcription factor
Size: 16 genes in 10 operons
Method: comparative genomics reconstruction; positions are relative to the first gene's start codon

Regulated operons:
Operon btuF
  Site: CTGGACGAATAATCCAG at -30 (score 4.8)
  btuF (PAB0349): Vitamin B12 ABC transporter, B12-binding component BtuF
Operon cbiB-cobD
  Site: TTGGAGCTTTTATCCAA at -31 (score 5)
  cbiB (PAB0025): Adenosylcobinamide-phosphate synthase
  cobD (PAB0026): L-threonine 3-O-phosphate decarboxylase (EC 4.1.1.81)
Operon cobZ-PAB3017-cobS
  Site: TTGGATAAAAGCTCCAA at -48 (score 5)
  cobZ (PAB2319): Predicted alpha-ribazole-5'-phosphate phosphatase CobZ (EC 3.1.3.73)
  PAB3017: hypothetical protein
  cobS (PAB2320): Cobalamin-5-phosphate synthase
Operon meaB-mceE
  Site: TTGGATAAATTCTCCAG at -26 (score 5.5)
  meaB (PAB2398): GTP-dependent assembly of methylmalonyl-CoA mutase
  mceE (PAB2438): Methylmalonyl-CoA epimerase (EC 5.1.99.1)
Operon mutB_N
  Site: TTAGATAATTTATCCAA at -81 (score 5.3)
  mutB_N (PAB1800): Methylmalonyl-CoA mutase (EC 5.4.99.2), alpha subunit, N-terminal
Operon nrdD-nrdG
  Site: TTGGATTTAATATCCAA at 58 (score 5.5)
  nrdD (PAB2337): Ribonucleotide reductase of class III (anaerobic), large subunit (EC 1.17.4.2)
  nrdG (PAB2338): Ribonucleotide reductase of class III (anaerobic), activating protein (EC 1.97.1.4)
Operon cobT
  Site: TTGGATAAAACCTCCAA at -27 (score 5)
  cobT (PAB2326): Nicotinate-nucleotide--dimethylbenzimidazole phosphoribosyltransferase (EC 2.4.2.21)
Operon btuC-btuD
  Site: ATGGAATATTTGTCCAA at -19 (score 5)
  btuC (PAB1535): Vitamin B12 ABC transporter, permease component BtuC
  btuD (PAB1536): Vitamin B12 ABC transporter, ATPase component BtuD
Operon mutB_C
  Site: TGGGATAATATATCCAT at -72 (score 5.1)
  mutB_C (PAB2187): B12 binding domain of Methylmalonyl-CoA mutase (EC 5.4.99.2)
Operon sucD
  Site: TTGGATATTTAATCCAA at -62 (score 5.6)
  sucD (PAB1230): Archaeal succinyl-CoA ligase [ADP-forming] alpha chain (EC 6.2.1.5)

Regulon: CblR regulon
Biological process: Cobalamin biosynthesis
Regulog: CblR - Thermococcales
